A KEGG ortholog group

Functional classification:
KEGG Orthology (KO) > Brite Hierarchies > Protein families: signaling and cellular processes > Domain-containing proteins not elsewhere classified
Domain-containing proteins not elsewhere classified > Pleckstrin homology (PH) domain-containing proteins > Other PH domain-containing proteins

This ortholog is signal-transducing adaptor protein 2.
KEGG ortholog K24026
Symbol: STAP2

Genes in model organisms:
Homo sapiens (human): STAP2
Mus musculus (house mouse): Stap2
Rattus norvegicus (rat): Stap2
Danio rerio (zebrafish): stap2a, stap2b

References:
Mitchell PJ et al. A novel adaptor-like protein which is a substrate for the non-receptor tyrosine kinase, BRK. Oncogene 19:4273-82 (2000) PMID:10980601
